pyruvate fermentation to acetone

Source: MetaCyc pathway diagram

Processes:
1. acetate + acetoacetyl-CoA <=> acetoacetate + acetyl-CoA
   catalysed by: acetoacetyl-CoA transferase (AtoA, AtoD) (inhibited by p-chloromercuribenzoate, coenzyme A, acetyl-CoA); butyrate--acetoacetate CoA-transferase (CtfA, CtfB) (inhibited by pyruvate, acetyl-CoA, butan-2-one, coenzyme A, acetone, propan-1-ol, acetoacetate, butanoyl-CoA, butan-1-ol)
2. butanoate + acetoacetyl-CoA => acetoacetate + butanoyl-CoA
   catalysed by: butyryl-CoA:acetoacetate CoA-transferase; butyryl-CoA:acetoacetate CoA-transferase (butyryl-CoA:acetoacetate CoA-transferase β subunit, butyryl-CoA:acetoacetate CoA-transferase α subunit)
3. acetoacetate + H+ => acetone + CO2
   catalysed by: Adc (inhibited by p-chloromercuriphenylsulfonate, 2-oxopropane sulfonate, 2,4-dinitrophenyl propanoate, benzoylacetone, hydrogen cyanide, borohydride, acetonylphosphonate, 5-nitrosalicylaldehyde, acetylacetone, acetylpyruvate, dodecyl sulfate); acetoacetate decarboxylase
4. 2 a reduced ferredoxin [iron-sulfur] cluster + H+ + acetyl-CoA + CO2 <=> coenzyme A + 2 an oxidized ferredoxin [iron-sulfur] cluster + pyruvate
   catalysed by: pyruvate:ferredoxin oxidoreductase (β subunit, α subunit) (needs or is activated by thiamine diphosphate, a [4Fe-4S] iron-sulfur cluster) (inhibited by coenzyme A); pyruvate decarboxylase / pyruvate ferredoxin oxidoreductase (PorA, PorD, PorB, PorG); pyruvate:ferredoxin oxidoreductase (PorA, PorD, PorC, PorB) (needs or is activated by a [4Fe-4S] iron-sulfur cluster, thiamine diphosphate, a [2Fe-2S] iron-sulfur cluster) (inhibited by nitrite); pyruvate synthase (PorD, PorA, PorC, PorB); pyruvate:ferredoxin oxidoreductase (PorA, PorE, PorB, PorD, PorG); pyruvate synthase (PorC, PorA, PorB, PorD); pyruvate-ferredoxin oxidoreductase; Cre11.g473950.t1.1; PfoA (needs or is activated by thiamine diphosphate) (inhibited by coenzyme A); PfoA (needs or is activated by thiamine diphosphate, a [4Fe-4S] iron-sulfur cluster) (inhibited by acetyl-CoA); pyruvate synthase; pyruvate:ferredoxin oxidoreductase; OFOR (2-oxoacid:ferredoxin oxidoreductase β subunit, 2-oxoacid:ferredoxin oxidoreductase α subunit)
5. coenzyme A + acetoacetyl-CoA <=> 2 acetyl-CoA
   catalysed by: AtoB (inhibited by acetoacetyl-CoA); acetyl-CoA C-acetyltransferase; acetoacetyl-CoA thiolase; MvaE (inhibited by coenzyme A); mitochondrial acetyl-CoA acetyltransferase (needs or is activated by Na+ [mitochondrial matrix], K+ [mitochondrial matrix]); PhbA; Erg10; BktB; PhaA; cytosolic acetyl-CoA acetyltransferase; acetyl-CoA acetyltransferase; Thl (inhibited by ATP, 5,5'-dithio-bis-2-nitrobenzoate, coenzyme A, butanoyl-CoA, iodoacetamide)

Identifier: PWY-6588
